CYP4X1 (Homo sapiens): relations recorded in Recon X
The pairs below are inferred automatically from reactions and complexes. Any citations are for those, not for the pair itself.

CYP4X1 catalyses a step that follows the step catalysed by ACSL1 [PMID 9694844, 9784915]; ACSL3 [PMID 9694844, 9784915]; ACSL4 [PMID 9694844, 9784915]; ACSL5 [PMID 9694844, 9784915]; EPHX1; HSD17B2 [PMID 8099587, 9380738]; HSD17B7 [PMID 9380738, 12732193]; SLC27A2 [PMID 9694844, 9784915]; STS [PMID 2668275, 6957717, 10337002, 12038704].
CYP4X1 catalyses a step that precedes the step catalysed by ACSL1 [PMID 9694844, 9784915]; ACSL3 [PMID 9694844, 9784915]; ACSL4 [PMID 9694844, 9784915]; ACSL5 [PMID 9694844, 9784915]; EPHX1; SLC27A2 [PMID 9694844, 9784915].
CYP4X1 controls consumption of 17beta-estradiol [PMID 9380738]; arachidonate [PMID 8651708]; benzo[a]pyrene; dibenzo[a,l]pyrene; estrone [PMID 10337002, 12038704].
CYP4X1 controls production of 11,12-EET [PMID 8651708]; 14,15-EET [PMID 8651708]; 16alpha-hydroxyestrone [PMID 10337002, 12038704]; 2-hydroxy-17beta-estradiol [PMID 9380738]; 5,6-EET [PMID 8651708]; 8,9-EET [PMID 8651708]; FAD [PMID 8651708].